Regulog: ArgR - Deinococcus-Thermus
Species: Deinococcus-Thermus
Database: RegPrecise 3
Biological process: Arginine biosynthesis
Effector: Arginine
Regulator family: ArgR
Regulator type: Transcription factor
Regulation mode: repressor (activator)
Genomes: Deinococcus radiodurans R1 (14 genes); Thermus thermophilus HB27 (11 genes); Deinococcus geothermalis DSM 11300 (9 genes); Thermus aquaticus Y51MC23 (12 genes); Deinococcus deserti VCD115 (14 genes)
Most common sites: CGCATAACTTTGAG, TGCATAGCTATGCG, TGCATAGTCATTCA, TGCATATTTATGCC, TGTATACTTATGCA, CGCAAGGCCATGCG

Regulated gene orthologs, most conserved first:
- argG (Argininosuccinate synthase (EC 6.3.4.5)): 5 of 5 genomes (DR0674, TTC1701, Dgeo_2067, TaqDRAFT_4745, Deide_00720)
- argH (Argininosuccinate lyase (EC 4.3.2.1)): 5 of 5 genomes (DR0678, TTC1702, Dgeo_2065, TaqDRAFT_4746, Deide_00760)
- argA (N-acetylglutamate synthase (EC 2.3.1.1)): 5 of 5 genomes (DR0681, TTC1703, Dgeo_2063, TaqDRAFT_4747, Deide_00770)
- carA (putative Carbamoyl-phosphate synthase small chain,(Carbamoyl- phosphate synthetase glutamine chain)): 5 of 5 genomes (DR0684, TTC1706, Dgeo_2060, TaqDRAFT_4750, Deide_00810)
- argF (Ornithine carbamoyltransferase (EC 2.1.3.3)): 4 of 5 genomes (DR0080, TTC0838, TaqDRAFT_3560, Deide_07060)
- argC (N-acetyl-gamma-glutamyl-phosphate reductase (EC 1.2.1.38)): 4 of 5 genomes (DR0078, TTC0836, TaqDRAFT_3558, Deide_07080)
- carB (Carbamoyl-phosphate synthase large chain (EC 6.3.5.5)): 4 of 5 genomes (TTC0247, Dgeo_2070, TaqDRAFT_5409, Deide_00700)
- COG3153 (Putative N-acetyltransferase): 3 of 5 genomes (DR0676, Dgeo_2066, Deide_00740)
- yfcD (Putative NUDIX hydrolase): 2 of 5 genomes (DR0079, Deide_07070)
- PF04978 (Conserved hypothetical protein): 2 of 5 genomes (DR0675, Deide_00730)
- TTC1704 (Hypothetical protein, UPF0150): 2 of 5 genomes (TTC1704, TaqDRAFT_4748)
- TTC1705 (Hypothetical protein): 2 of 5 genomes (TTC1705, TaqDRAFT_4749)
- COG4636 (Conserved hypothetical protein, DUF820): 2 of 5 genomes (TTC0837, TaqDRAFT_3559)
- argJ (Glutamate N-acetyltransferase (EC 2.3.1.35) / N-acetylglutamate synthase (EC 2.3.1.1)): 2 of 5 genomes (TTC0835, TaqDRAFT_3557)
- COG1669 (Predicted nucleotidyltransferase): 1 of 5 genomes (DR0679)
- PF01230 (Histidine triad (HIT) protein): 1 of 5 genomes (Dgeo_2064)
